BMP8B (bone morphogenetic protein 8b)
Signalling relations curated in SPIKE. Organism: Homo sapiens.

Member of: BMPs (family)
Interacts with: SLK [PMID 17474147]; FYN [PMID 17474147]; MTTP [PMID 17474147]; ABL1 [PMID 17474147]